MetaCyc pathway: assimilatory sulfate reduction II

3 reactions in ModelSEED biochemistry, ordered through shared intermediates.

1. rxn27266 | sulfite reductase (ferredoxin) | 3 H2O + H2S + 6 Oxidized-ferredoxins <=> 6 H+ + Sulfite + 6 Reduced-ferredoxins | EC 1.8.7.1
2. rxn03983 | AMP,sulfite:glutathione-disulfide oxidoreductase (adenosine-5'-phosphosulfate-forming) | AMP + H+ + Sulfite + Oxidized glutathione <=> 2 GSH + APS | EC 1.8.4.9
3. rxn00379 | ATP:sulfate adenylyltransferase | PPi + APS => ATP + Sulfate + H+ | EC 2.7.7.4; dG'0 -11.3 +/- 0.5 kcal/mol (openTECR)

Classes: Assimilatory Sulfate Reduction; Sulfur Compound Metabolism; Inorganic Nutrient Metabolism; Degradation/Utilization/Assimilation